Reaction: 1,2-Diacyl-sn-glycerol(16:0/20:5(5Z,8Z,11Z,14Z,17Z)) + Phosphatidylethanolamine(20:5(5Z,8Z,11Z,14Z,17Z)/18:3(6Z,9Z,12Z)) = 1-20:5(5Z,8Z,11Z,14Z,17Z)-2-lysophosphatidylethanolamine + Triacylglycerol (16:0/20:5(5Z,8Z,11Z,14Z,17Z)/18:3(6Z,9Z,12Z))
Not balanced or not checked.
Compounds:
- 1,2-Diacyl-sn-glycerol(16:0/20:5(5Z,8Z,11Z,14Z,17Z)) (MNXM1091517; biggM:12dgr160205n3)
- Phosphatidylethanolamine(20:5(5Z,8Z,11Z,14Z,17Z)/18:3(6Z,9Z,12Z)) (MNXM1093906; biggM:pe205n3183n6)
- 1-20:5(5Z,8Z,11Z,14Z,17Z)-2-lysophosphatidylethanolamine (MNXM1091657; biggM:1agpe205)
- Triacylglycerol (16:0/20:5(5Z,8Z,11Z,14Z,17Z)/18:3(6Z,9Z,12Z)) (MNXM1094182; biggM:tag160205n3183n6)

The same reaction in each source database:
- BiGG: 1-20:5(5Z,8Z,11Z,14Z,17Z)-2-lysophosphatidylethanolamine + Triacylglycerol (16:0/20:5(5Z,8Z,11Z,14Z,17Z)/18:3(6Z,9Z,12Z)) = 1,2-Diacyl-sn-glycerol(16:0/20:5(5Z,8Z,11Z,14Z,17Z)) + Phosphatidylethanolamine(20:5(5Z,8Z,11Z,14Z,17Z)/18:3(6Z,9Z,12Z))

Names: Phospholipid: diacylglycerol acyltransferase (16:0/20:5(5Z,8Z,11Z,14Z,17Z)/18:3(6Z,9Z,12Z))

Source identifiers: BiGG PLDAGAT_PALM_EPA_GLNA_PE_15_c
MetaNetX MNXR161945
